# CLN6
Organism: Homo sapiens
Identifier: Q9NWW5
Protein name: Ceroid-lipofuscinosis neuronal protein 6

Regulation collected from pathway and interaction resources:
MYC (Myc proto-oncogene protein) activates CLN6 [SPIKE; PMID 17093053]

Intercellular roles and location: intracellular, transmembrane